6 reactions in ModelSEED biochemistry, ordered through shared intermediates.

1. rxn26764 | RXN4FS-20.c | Abscisic aldehyde + Donor-H2 <=> Abscisic alcohol + Acceptor | EC 1.1.1.-
2. rxn26765 | RXN4FS-21.c | Abscisic alcohol <=> trans-ABA alcohol | EC 5.2.1.-; dG'0 0.0 +/- 0.0 kcal/mol (eQuilibrator)
3. rxn44726 | unnamed reaction | O2 + Reduced flavin + trans-ABA alcohol <=> 2 H2O + H+ + Flavin + (+)-trans-ABA aldehyde
4. rxn42804 | unnamed reaction | O2 + Reduced flavin + (+)-trans-ABA aldehyde <=> H2O + 2 H+ + Flavin + 2-trans-ABA
5. rxn44508 | unnamed reaction | O2 + Abscisic aldehyde + Reduced flavin <=> H2O + 2 H+ + (-)-ABA + Flavin
6. rxn48446 | unnamed reaction | O2 + Abscisic alcohol + Reduced flavin <=> 2 H2O + H+ + Abscisic aldehyde + Flavin

Name of this MetaCyc pathway: abscisic acid biosynthesis shunt
Classes: Abscisic Acid Biosynthesis; Sesquiterpenoid Biosynthesis; Plant Hormone Biosynthesis; Hormone Biosynthesis; Terpenoid Biosynthesis; Secondary Metabolite Biosynthesis